Curated chemical-gene interactions, Comparative Toxicogenomics Database (part 3 of 3)
Organism: Rattus norvegicus

- [the compound co-treated with Diethylnitrosamine co-treated with Acetylcysteine] results in decreased expression of OR8B9 mRNA (PMID 22129741)
- [the compound co-treated with Diethylnitrosamine co-treated with Acetylcysteine] results in decreased expression of OR8G2C mRNA (PMID 22129741)
- [the compound co-treated with Diethylnitrosamine] results in increased expression of OR8H10C mRNA (PMID 22129741)
- [the compound co-treated with Diethylnitrosamine] results in increased expression of OR9R3C mRNA (PMID 22129741)
- [the compound co-treated with Diethylnitrosamine co-treated with Acetylcysteine] results in decreased expression of OTOA mRNA (PMID 22129741)
- [the compound co-treated with Diethylnitrosamine] results in increased expression of OTUD1 mRNA (PMID 22129741)
- [the compound co-treated with Diethylnitrosamine co-treated with Acetylcysteine] results in decreased expression of P2RX5 mRNA (PMID 22129741)
- [the compound co-treated with Diethylnitrosamine] results in increased expression of PAFAH2 mRNA (PMID 22129741)
- [the compound co-treated with Diethylnitrosamine co-treated with Acetylcysteine] results in decreased expression of PAK6 mRNA (PMID 22129741)
- [the compound co-treated with Diethylnitrosamine] results in increased expression of PALS2 mRNA (PMID 22129741)
- [the compound co-treated with Diethylnitrosamine] results in increased expression of PANX2 mRNA (PMID 22129741)
- [the compound co-treated with Diethylnitrosamine co-treated with Acetylcysteine] results in decreased expression of PAQR9 mRNA (PMID 22129741)
- [the compound co-treated with Diethylnitrosamine] results in increased expression of PARD6B mRNA (PMID 22129741)
- [the compound co-treated with Diethylnitrosamine] results in increased expression of PBXIP1 mRNA (PMID 22129741)
- [the compound co-treated with Diethylnitrosamine] results in increased expression of PCP4L1 mRNA (PMID 22129741)
- [the compound co-treated with Diethylnitrosamine co-treated with Acetylcysteine] results in decreased expression of PDE6B mRNA (PMID 22129741)
- [the compound co-treated with Diethylnitrosamine] results in increased expression of PDK3 mRNA (PMID 22129741)
- [the compound co-treated with Diethylnitrosamine co-treated with Acetylcysteine] results in decreased expression of PDK4 mRNA (PMID 22129741)
- Acetylcysteine inhibits the reaction [[the compound co-treated with Diethylnitrosamine] results in increased expression of PEX11A mRNA] (PMID 22129741)
- [the compound co-treated with Diethylnitrosamine co-treated with Acetylcysteine] results in decreased expression of PEX11A mRNA (PMID 22129741)
- [the compound co-treated with Diethylnitrosamine] results in increased expression of PEX11A mRNA (PMID 22129741)
- [the compound co-treated with Diethylnitrosamine co-treated with Acetylcysteine] results in decreased expression of PIM1 mRNA (PMID 22129741)
- [the compound co-treated with Diethylnitrosamine co-treated with Acetylcysteine] results in decreased expression of PIP mRNA (PMID 22129741)
- [the compound co-treated with Diethylnitrosamine co-treated with Acetylcysteine] results in decreased expression of PIWIL4 mRNA (PMID 22129741)
- [the compound co-treated with Diethylnitrosamine] results in increased expression of PLA2G12A mRNA (PMID 22129741)
- [the compound co-treated with Diethylnitrosamine co-treated with Acetylcysteine] results in decreased expression of PLIN2 mRNA (PMID 22129741)
- [the compound co-treated with Diethylnitrosamine] results in increased expression of PLK1 mRNA (PMID 22129741)
- [the compound co-treated with Diethylnitrosamine co-treated with Acetylcysteine] results in decreased expression of PLPPR1 mRNA (PMID 22129741)
- [the compound co-treated with Diethylnitrosamine co-treated with Acetylcysteine] results in decreased expression of PNPLA5 mRNA (PMID 22129741)
- [the compound co-treated with Diethylnitrosamine co-treated with Acetylcysteine] results in decreased expression of PNRC1 mRNA (PMID 22129741)
- [the compound co-treated with Diethylnitrosamine] results in increased expression of PPIP5K1 mRNA (PMID 22129741)
- [the compound co-treated with Diethylnitrosamine co-treated with Acetylcysteine] results in decreased expression of PRH1 mRNA (PMID 22129741)
- [the compound co-treated with Diethylnitrosamine] results in increased expression of PRL3A1 mRNA (PMID 22129741)
- Acetylcysteine inhibits the reaction [[the compound co-treated with Diethylnitrosamine] results in increased expression of PRL7B1 mRNA] (PMID 22129741)
- [the compound co-treated with Diethylnitrosamine co-treated with Acetylcysteine] results in decreased expression of PRL7B1 mRNA (PMID 22129741)
- [the compound co-treated with Diethylnitrosamine] results in increased expression of PRL7B1 mRNA (PMID 22129741)
- Acetylcysteine inhibits the reaction [[the compound co-treated with Diethylnitrosamine] results in increased expression of PRLR mRNA] (PMID 22129741)
- [the compound co-treated with Diethylnitrosamine co-treated with Acetylcysteine] results in decreased expression of PRLR mRNA (PMID 22129741)
- [the compound co-treated with Diethylnitrosamine] results in increased expression of PRLR mRNA (PMID 22129741)
- [the compound co-treated with Diethylnitrosamine] results in increased expression of PRR11 mRNA (PMID 22129741)
- [the compound co-treated with Diethylnitrosamine] results in increased expression of PRRG4 mRNA (PMID 22129741)
- Acetylcysteine inhibits the reaction [[the compound co-treated with Diethylnitrosamine] results in increased expression of PSAT1 mRNA] (PMID 22129741)
- [the compound co-treated with Diethylnitrosamine co-treated with Acetylcysteine] results in decreased expression of PSAT1 mRNA (PMID 22129741)
- [the compound co-treated with Diethylnitrosamine] results in increased expression of PSAT1 mRNA (PMID 22129741)
- [the compound co-treated with Diethylnitrosamine] results in increased expression of PSD3 mRNA (PMID 22129741)
- [the compound co-treated with Diethylnitrosamine co-treated with Acetylcysteine] results in decreased expression of PTK6 mRNA (PMID 22129741)
- [the compound co-treated with Diethylnitrosamine] results in increased expression of PTPRT mRNA (PMID 22129741)
- Acetylcysteine inhibits the reaction [[the compound co-treated with Diethylnitrosamine] results in increased expression of RAB30 mRNA] (PMID 22129741)
- [the compound co-treated with Diethylnitrosamine co-treated with Acetylcysteine] results in decreased expression of RAB30 mRNA (PMID 22129741)
- [the compound co-treated with Diethylnitrosamine] results in increased expression of RAB30 mRNA (PMID 22129741)
- [the compound co-treated with Diethylnitrosamine] results in increased expression of RAD18 mRNA (PMID 22129741)
- [the compound co-treated with Diethylnitrosamine co-treated with Acetylcysteine] results in increased expression of RAF1 mRNA (PMID 22129741)
- [the compound co-treated with Diethylnitrosamine] results in increased expression of RAF1 mRNA (PMID 22129741)
- [the compound co-treated with Diethylnitrosamine] results in increased expression of REEP5 mRNA (PMID 22129741)
- [the compound co-treated with Diethylnitrosamine] results in increased expression of REEP6 mRNA (PMID 22129741)
- the compound inhibits the reaction [Letrozole affects the localization of RELA protein] (PMID 28619389)
- the compound promotes the reaction [Linagliptin inhibits the reaction [Letrozole affects the localization of RELA protein]] (PMID 28619389)
- Linagliptin promotes the reaction [the compound inhibits the reaction [Letrozole affects the localization of RELA protein]] (PMID 28619389)
- [the compound co-treated with Diethylnitrosamine co-treated with Acetylcysteine] results in decreased expression of RGS16 mRNA (PMID 22129741)
- [the compound co-treated with Diethylnitrosamine co-treated with Acetylcysteine] results in decreased expression of RGSL2H mRNA (PMID 22129741)
- [the compound co-treated with Diethylnitrosamine] results in increased expression of RHBDL2 mRNA (PMID 22129741)
- [the compound co-treated with Diethylnitrosamine] results in increased expression of RHBG mRNA (PMID 22129741)
- [the compound co-treated with Diethylnitrosamine] results in increased expression of RIC3 mRNA (PMID 22129741)
- [the compound co-treated with Diethylnitrosamine] results in increased expression of RILPL1 mRNA (PMID 22129741)
- [the compound co-treated with Diethylnitrosamine co-treated with Acetylcysteine] results in decreased expression of RNASE2 mRNA (PMID 22129741)
- [the compound co-treated with Diethylnitrosamine co-treated with Acetylcysteine] results in decreased expression of RNF125 mRNA (PMID 22129741)
- [the compound co-treated with Diethylnitrosamine] results in increased expression of RNF170 mRNA (PMID 22129741)
- [the compound co-treated with Diethylnitrosamine] results in increased expression of ROGDI mRNA (PMID 22129741)
- [the compound co-treated with Diethylnitrosamine co-treated with Acetylcysteine] results in decreased expression of RORA mRNA (PMID 22129741)
- [the compound co-treated with Diethylnitrosamine] results in increased expression of RPL31 mRNA (PMID 22129741)
- [the compound co-treated with Diethylnitrosamine] results in increased expression of RPS4Y2 mRNA (PMID 22129741)
- [the compound co-treated with Diethylnitrosamine] results in increased expression of RRM2 mRNA (PMID 22129741)
- Acetylcysteine inhibits the reaction [[the compound co-treated with Diethylnitrosamine] results in increased expression of RTP1 mRNA] (PMID 22129741)
- [the compound co-treated with Diethylnitrosamine co-treated with Acetylcysteine] results in decreased expression of RTP1 mRNA (PMID 22129741)
- [the compound co-treated with Diethylnitrosamine] results in increased expression of RTP1 mRNA (PMID 22129741)
- [the compound co-treated with Diethylnitrosamine] results in increased expression of RUNX2 mRNA (PMID 22129741)
- [the compound co-treated with Diethylnitrosamine] results in increased expression of SACS mRNA (PMID 22129741)
- [the compound co-treated with Diethylnitrosamine co-treated with Acetylcysteine] results in decreased expression of SCD1 mRNA (PMID 22129741)
- [the compound co-treated with Diethylnitrosamine] results in increased expression of SCML4 mRNA (PMID 22129741)
- [the compound co-treated with Diethylnitrosamine] results in increased expression of SCN4B mRNA (PMID 22129741)
- [the compound co-treated with Diethylnitrosamine co-treated with Acetylcysteine] results in decreased expression of SDR16C6 mRNA (PMID 22129741)
- [the compound co-treated with Diethylnitrosamine co-treated with Acetylcysteine] results in decreased expression of SELENOI mRNA (PMID 22129741)
- [the compound co-treated with Diethylnitrosamine co-treated with Acetylcysteine] results in decreased expression of SFRP2 mRNA (PMID 22129741)
- [the compound co-treated with Diethylnitrosamine] results in increased expression of SH3BGRL2 mRNA (PMID 22129741)
- [the compound co-treated with Diethylnitrosamine co-treated with Acetylcysteine] results in decreased expression of SHISA2 mRNA (PMID 22129741)
- [the compound co-treated with Diethylnitrosamine] results in increased expression of SIK2 mRNA (PMID 22129741)
- [the compound co-treated with Diethylnitrosamine co-treated with Acetylcysteine] results in decreased expression of SLA2 mRNA (PMID 22129741)
- [the compound co-treated with Diethylnitrosamine co-treated with Acetylcysteine] results in decreased expression of SLC12A3 mRNA (PMID 22129741)
- [the compound co-treated with Diethylnitrosamine co-treated with Acetylcysteine] results in decreased expression of SLC14A2 mRNA (PMID 22129741)
- [the compound co-treated with Diethylnitrosamine co-treated with Acetylcysteine] results in decreased expression of SLC24A2 mRNA (PMID 22129741)
- [the compound co-treated with Diethylnitrosamine] results in increased expression of SLC25A29 mRNA (PMID 22129741)
- [the compound co-treated with Diethylnitrosamine] results in increased expression of SLC25A30 mRNA (PMID 22129741)
- [the compound co-treated with Diethylnitrosamine] results in increased expression of SLC25A35 mRNA (PMID 22129741)
- [the compound co-treated with Diethylnitrosamine co-treated with Acetylcysteine] results in decreased expression of SLC25A47 mRNA (PMID 22129741)
- [the compound co-treated with Diethylnitrosamine] results in increased expression of SLC35E3 mRNA (PMID 22129741)
- [the compound co-treated with Diethylnitrosamine] results in increased expression of SLC44A4 mRNA (PMID 22129741)
- [the compound co-treated with Diethylnitrosamine co-treated with Acetylcysteine] results in decreased expression of SLC6A6 mRNA (PMID 22129741)
- [the compound co-treated with Diethylnitrosamine co-treated with Acetylcysteine] results in decreased expression of SLC7A14 mRNA (PMID 22129741)
- [the compound co-treated with Diethylnitrosamine] results in increased expression of SLC9A5 mRNA (PMID 22129741)
- [the compound co-treated with Diethylnitrosamine] results in increased expression of SLCO1A5 mRNA (PMID 22129741)
- [the compound co-treated with Diethylnitrosamine co-treated with Acetylcysteine] results in decreased expression of SLFN8 mRNA (PMID 22129741)
- [the compound co-treated with Diethylnitrosamine] results in increased expression of SNTB1 mRNA (PMID 22129741)
- [the compound co-treated with Diethylnitrosamine co-treated with Acetylcysteine] results in decreased expression of SNTG1 mRNA (PMID 22129741)
- [the compound co-treated with Diethylnitrosamine] results in increased expression of SNX10 mRNA (PMID 22129741)
- the compound inhibits the reaction [Thioacetamide results in decreased expression of SOD1 protein] (PMID 37150287)
- [the compound co-treated with Diethylnitrosamine] results in increased expression of SORL1 mRNA (PMID 22129741)
- [the compound co-treated with Diethylnitrosamine] results in increased expression of SPC25 mRNA (PMID 22129741)
- [the compound co-treated with Diethylnitrosamine co-treated with Acetylcysteine] results in decreased expression of SPOCK2 mRNA (PMID 22129741)
- [the compound co-treated with Diethylnitrosamine co-treated with Acetylcysteine] results in decreased expression of SRMS mRNA (PMID 22129741)
- [the compound co-treated with Diethylnitrosamine] results in increased expression of STMN1 mRNA (PMID 22129741)
- [the compound co-treated with Diethylnitrosamine] results in increased expression of STRA8 mRNA (PMID 22129741)
- [the compound co-treated with Diethylnitrosamine] results in increased expression of SULT2A1 mRNA (PMID 22129741)
- [the compound co-treated with Diethylnitrosamine co-treated with Acetylcysteine] results in decreased expression of SVS3A mRNA (PMID 22129741)
- [the compound co-treated with Diethylnitrosamine] results in increased expression of SYT16 mRNA (PMID 22129741)
- [the compound co-treated with Diethylnitrosamine] results in increased expression of TAAR5 mRNA (PMID 22129741)
- [the compound co-treated with Diethylnitrosamine co-treated with Acetylcysteine] results in decreased expression of TAAR7E mRNA (PMID 22129741)
- [the compound co-treated with Diethylnitrosamine co-treated with Acetylcysteine] results in decreased expression of TAS2R108 mRNA (PMID 22129741)
- [the compound co-treated with Diethylnitrosamine] results in increased expression of TBL1XR1 mRNA (PMID 22129741)
- [the compound co-treated with Diethylnitrosamine co-treated with Acetylcysteine] results in decreased expression of TCP10B mRNA (PMID 22129741)
- [the compound co-treated with Diethylnitrosamine] results in increased expression of TCP11L1 mRNA (PMID 22129741)
- the compound inhibits the reaction [Letrozole results in increased expression of TGFB1 protein] (PMID 28619389)
- the compound promotes the reaction [Linagliptin inhibits the reaction [Letrozole results in increased expression of TGFB1 protein]] (PMID 28619389)
- Linagliptin promotes the reaction [the compound inhibits the reaction [Letrozole results in increased expression of TGFB1 protein]] (PMID 28619389)
- [the compound co-treated with Diethylnitrosamine] results in increased expression of TGM1 mRNA (PMID 22129741)
- [the compound co-treated with Diethylnitrosamine] results in increased expression of TGM4 mRNA (PMID 22129741)
- [the compound co-treated with Diethylnitrosamine] results in increased expression of TMEM102 mRNA (PMID 22129741)
- [the compound co-treated with Diethylnitrosamine co-treated with Acetylcysteine] results in decreased expression of TMEM140 mRNA (PMID 22129741)
- [the compound co-treated with Diethylnitrosamine] results in increased expression of TMEM164 mRNA (PMID 22129741)
- [the compound co-treated with Diethylnitrosamine] results in increased expression of TMEM171 mRNA (PMID 22129741)
- [the compound co-treated with Diethylnitrosamine] results in increased expression of TMPRSS7 mRNA (PMID 22129741)
- [the compound co-treated with Diethylnitrosamine] results in increased expression of TMTC4 mRNA (PMID 22129741)
- [Hemin co-treated with the compound co-treated with 1,2-Dimethylhydrazine] affects the expression of TNF mRNA (PMID 29269057)
- the compound inhibits the reaction [Letrozole results in increased expression of TNF protein] (PMID 28619389)
- the compound inhibits the reaction [Thioacetamide results in increased expression of TNF protein] (PMID 37150287)
- the compound promotes the reaction [Linagliptin inhibits the reaction [Letrozole results in increased expression of TNF protein]] (PMID 28619389)
- Linagliptin promotes the reaction [the compound inhibits the reaction [Letrozole results in increased expression of TNF protein]] (PMID 28619389)
- [the compound co-treated with Diethylnitrosamine] results in increased expression of TNFRSF11A mRNA (PMID 22129741)
- [the compound co-treated with Diethylnitrosamine] results in increased expression of TNFRSF12A mRNA (PMID 22129741)
- [the compound co-treated with Diethylnitrosamine co-treated with Acetylcysteine] results in decreased expression of TNFRSF13C mRNA (PMID 22129741)
- [the compound co-treated with Diethylnitrosamine co-treated with Acetylcysteine] results in decreased expression of TNFRSF1B mRNA (PMID 22129741)
- [the compound co-treated with Diethylnitrosamine] results in increased expression of TOP2A mRNA (PMID 22129741)
- Acetylcysteine inhibits the reaction [[the compound co-treated with Diethylnitrosamine] results in increased expression of TOR3A mRNA] (PMID 22129741)
- [the compound co-treated with Diethylnitrosamine co-treated with Acetylcysteine] results in decreased expression of TOR3A mRNA (PMID 22129741)
- [the compound co-treated with Diethylnitrosamine] results in increased expression of TOR3A mRNA (PMID 22129741)
- [the compound co-treated with Diethylnitrosamine co-treated with Acetylcysteine] results in decreased expression of TRIB1 mRNA (PMID 22129741)
- [the compound co-treated with Diethylnitrosamine] results in increased expression of TRIB3 mRNA (PMID 22129741)
- [the compound co-treated with Diethylnitrosamine] results in increased expression of TRIM80 mRNA (PMID 22129741)
- [the compound co-treated with Diethylnitrosamine co-treated with Acetylcysteine] results in decreased expression of TROAP mRNA (PMID 22129741)
- [the compound co-treated with Diethylnitrosamine co-treated with Acetylcysteine] results in decreased expression of TRPC7 mRNA (PMID 22129741)
- [the compound co-treated with Diethylnitrosamine] results in increased expression of TSKU mRNA (PMID 22129741)
- the compound promotes the reaction [bisphenol A results in increased expression of TSSK1 mRNA] (PMID 27178563)
- [the compound co-treated with Diethylnitrosamine co-treated with Acetylcysteine] results in decreased expression of TTC7B mRNA (PMID 22129741)
- [the compound co-treated with Diethylnitrosamine co-treated with Acetylcysteine] results in decreased expression of TTC9B mRNA (PMID 22129741)
- [the compound co-treated with Diethylnitrosamine] results in increased expression of TTL mRNA (PMID 22129741)
- [the compound co-treated with Diethylnitrosamine] results in increased expression of TUBA3B mRNA (PMID 22129741)
- [the compound co-treated with Diethylnitrosamine] results in increased expression of TUBB6 mRNA (PMID 22129741)
- [the compound co-treated with Diethylnitrosamine co-treated with Acetylcysteine] results in decreased expression of TXNDC8 mRNA (PMID 22129741)
- [the compound co-treated with Diethylnitrosamine] results in increased expression of UBE2C mRNA (PMID 22129741)
- [the compound co-treated with Diethylnitrosamine] results in increased expression of UGT1A2 mRNA (PMID 22129741)
- [the compound co-treated with Diethylnitrosamine] results in increased expression of UGT1A3 mRNA (PMID 22129741)
- Acetylcysteine inhibits the reaction [[the compound co-treated with Diethylnitrosamine] results in increased expression of UGT1A6 mRNA] (PMID 22129741)
- [the compound co-treated with Diethylnitrosamine] results in increased expression of UGT1A6 mRNA (PMID 22129741)
- [the compound co-treated with Diethylnitrosamine] results in increased expression of UGT1A7C mRNA (PMID 22129741)
- [the compound co-treated with Diethylnitrosamine] results in increased expression of UGT1A8 mRNA (PMID 22129741)
- [the compound co-treated with Diethylnitrosamine] results in increased expression of UGT2A3 mRNA (PMID 22129741)
- [the compound co-treated with Diethylnitrosamine] results in increased expression of UGT2B17 mRNA (PMID 22129741)
- [the compound co-treated with Diethylnitrosamine] results in increased expression of UGT2B34 mRNA (PMID 22129741)
- [the compound co-treated with Diethylnitrosamine co-treated with Acetylcysteine] results in decreased expression of UHRF1 mRNA (PMID 22129741)
- [the compound co-treated with Diethylnitrosamine] results in increased expression of UNC45B mRNA (PMID 22129741)
- [the compound co-treated with Diethylnitrosamine] results in increased expression of UPRT mRNA (PMID 22129741)
- [the compound co-treated with Diethylnitrosamine] results in increased expression of VAV2 mRNA (PMID 22129741)
- [the compound co-treated with Diethylnitrosamine co-treated with Acetylcysteine] results in decreased expression of VEGFB mRNA (PMID 22129741)
- Acetylcysteine inhibits the reaction [[the compound co-treated with Diethylnitrosamine] results in increased expression of VMO1 mRNA] (PMID 22129741)
- [the compound co-treated with Diethylnitrosamine co-treated with Acetylcysteine] results in decreased expression of VMO1 mRNA (PMID 22129741)
- [the compound co-treated with Diethylnitrosamine] results in increased expression of VMO1 mRNA (PMID 22129741)
- [the compound co-treated with Diethylnitrosamine co-treated with Acetylcysteine] results in increased expression of VNN1 mRNA (PMID 22129741)
- [the compound co-treated with Diethylnitrosamine] results in increased expression of VNN1 mRNA (PMID 22129741)
- [the compound co-treated with Diethylnitrosamine] results in increased expression of WFDC6A mRNA (PMID 22129741)
- [the compound co-treated with Diethylnitrosamine] results in increased expression of WWC2 mRNA (PMID 22129741)
- [the compound co-treated with Diethylnitrosamine co-treated with Acetylcysteine] results in decreased expression of ZBTB16 mRNA (PMID 22129741)
- [the compound co-treated with Diethylnitrosamine] results in increased expression of ZC3H3 mRNA (PMID 22129741)
- [the compound co-treated with Diethylnitrosamine co-treated with Acetylcysteine] results in decreased expression of ZDHHC19 mRNA (PMID 22129741)
- [the compound co-treated with Diethylnitrosamine] results in increased expression of ZDHHC2 mRNA (PMID 22129741)
- [the compound co-treated with Diethylnitrosamine co-treated with Acetylcysteine] results in decreased expression of ZFHX4 mRNA (PMID 22129741)
- [the compound co-treated with Diethylnitrosamine co-treated with Acetylcysteine] results in decreased expression of ZFP395 mRNA (PMID 22129741)
- [the compound co-treated with Diethylnitrosamine] results in increased expression of ZMYND12 mRNA (PMID 22129741)
- [the compound co-treated with Diethylnitrosamine] results in increased expression of ZWINT mRNA (PMID 22129741)

Effects on cell and tissue processes:
- the compound inhibits the reaction [Thioacetamide results in decreased ammonium homeostasis], in Liver, Brain, Blood (PMID 37150287)
- [bisphenol A co-treated with the compound] results in increased apoptotic process, in Prostate (PMID 24257414)
- the compound inhibits the reaction [bisphenol A results in increased branching involved in mammary gland duct morphogenesis], in Mammary Glands, Animal (PMID 27178563)
- the compound inhibits the reaction [Letrozole results in increased cell migration], in Cells (PMID 28619389)
- [bisphenol A co-treated with the compound] results in increased cell population proliferation, in Prostate (PMID 24257414)
- the compound inhibits the reaction [Letrozole results in increased cholesterol biosynthetic process], in Serum (PMID 28619389)
- the compound promotes the reaction [Linagliptin inhibits the reaction [Letrozole results in increased cholesterol biosynthetic process]], in Serum (PMID 28619389)
- Linagliptin promotes the reaction [the compound inhibits the reaction [Letrozole results in increased cholesterol biosynthetic process]], in Serum (PMID 28619389)
- the compound inhibits the reaction [Letrozole results in increased estrogen biosynthetic process], in Plasma (PMID 28619389)
- the compound promotes the reaction [Linagliptin inhibits the reaction [Letrozole results in increased estrogen biosynthetic process]], in Plasma (PMID 28619389)
- Linagliptin promotes the reaction [the compound inhibits the reaction [Letrozole results in increased estrogen biosynthetic process]], in Plasma (PMID 28619389)
- [the compound affects estrogen metabolic process] which results in increased abundance of Estrone, in Serum (PMID 17297389)
- the compound results in increased glutathione transferase activity, in Liver (PMID 9794803)
- [the compound results in increased glutathione transferase activity] which results in increased abundance of 1-chloro-2,4-dinitrobenzene-glutathione conjugate, in Liver (PMID 9794803)
- [the compound results in increased glutathione transferase activity] which results in increased metabolism of Ethylene Dibromide, in Liver (PMID 9794803)
- [the compound results in increased glutathione transferase activity] which results in increased metabolism of Methylene Chloride, in Liver (PMID 9794803)
- [Hemin co-treated with the compound co-treated with 1,2-Dimethylhydrazine] affects lipid catabolic process (PMID 29269057)
- the compound inhibits the reaction [Letrozole results in increased lipid catabolic process] (PMID 28619389)
- the compound promotes the reaction [Linagliptin inhibits the reaction [Letrozole results in increased lipid catabolic process]] (PMID 28619389)
- Linagliptin promotes the reaction [the compound inhibits the reaction [Letrozole results in increased lipid catabolic process]] (PMID 28619389)
- the compound inhibits the reaction [bisphenol A results in increased mammary duct terminal end bud growth], in Mammary Glands, Animal (PMID 27178563)
- the compound inhibits the reaction [Thioacetamide results in increased mitochondrial permeability transition pore complex], in Mitochondria, Mitochondrial Membranes (PMID 37150287)
- the compound inhibits the reaction [Thioacetamide results in decreased mitochondrial respiratory chain complex I], in Mitochondria, Mitochondrial Membranes (PMID 37150287)
- the compound inhibits the reaction [Thioacetamide results in decreased mitochondrial respiratory chain complex IV], in Mitochondria, Mitochondrial Membranes (PMID 37150287)
- the compound inhibits the reaction [Thioacetamide results in increased negative regulation of mitochondrial membrane potential], in Mitochondria, Mitochondrial Membranes (PMID 37150287)
- the compound inhibits the reaction [Thioacetamide results in increased positive regulation of glutathione biosynthetic process], in Brain, Liver (PMID 37150287)
- the compound inhibits the reaction [Thioacetamide results in increased positive regulation of lipid catabolic process], in Brain, Liver (PMID 37150287)
- the compound inhibits the reaction [Letrozole results in increased progesterone biosynthetic process], in Plasma (PMID 28619389)
- the compound promotes the reaction [Linagliptin inhibits the reaction [Letrozole results in increased progesterone biosynthetic process]], in Plasma (PMID 28619389)
- Linagliptin promotes the reaction [the compound inhibits the reaction [Letrozole results in increased progesterone biosynthetic process]], in Plasma (PMID 28619389)
- the compound affects response to bisphenol A, in Mammary Glands, Animal (PMID 27178563)
- the compound inhibits the reaction [Letrozole results in increased testosterone biosynthetic process], in Plasma (PMID 28619389)
- the compound promotes the reaction [Linagliptin inhibits the reaction [Letrozole results in increased testosterone biosynthetic process]], in Plasma (PMID 28619389)
- Linagliptin promotes the reaction [the compound inhibits the reaction [Letrozole results in increased testosterone biosynthetic process]], in Plasma (PMID 28619389)
- the compound inhibits the reaction [Letrozole results in increased triglyceride biosynthetic process], in Serum (PMID 28619389)
- the compound promotes the reaction [Linagliptin inhibits the reaction [Letrozole results in increased triglyceride biosynthetic process]], in Serum (PMID 28619389)
- Linagliptin promotes the reaction [the compound inhibits the reaction [Letrozole results in increased triglyceride biosynthetic process]], in Serum (PMID 28619389)

Compound: indole-3-carbinol (MeSH C016517)
